4-(5-benzo(1,3)dioxol-5-yl-4-pyridin-2-yl-1H-imidazol-2-yl)benzamide (part 73 of 119)
Homo sapiens, Comparative Toxicogenomics Database, MeSH C459179

- [NOG protein co-treated with belinostat co-treated with dorsomorphin co-treated with 4-(5-benzo(1,3)dioxol-5-yl-4-pyridin-2-yl-1H-imidazol-2-yl)benzamide] results in increased expression of TMEM30B mRNA (PMID 27188386)
- [NOG protein co-treated with belinostat co-treated with dorsomorphin co-treated with 4-(5-benzo(1,3)dioxol-5-yl-4-pyridin-2-yl-1H-imidazol-2-yl)benzamide] results in increased expression of TMEM64 mRNA (PMID 27188386)
- [NOG protein co-treated with belinostat co-treated with dorsomorphin co-treated with 4-(5-benzo(1,3)dioxol-5-yl-4-pyridin-2-yl-1H-imidazol-2-yl)benzamide] results in increased expression of TNFSF11 mRNA (PMID 27188386)
- [NOG protein co-treated with belinostat co-treated with dorsomorphin co-treated with 4-(5-benzo(1,3)dioxol-5-yl-4-pyridin-2-yl-1H-imidazol-2-yl)benzamide] results in increased expression of TNIK mRNA (PMID 27188386)
- [NOG protein co-treated with belinostat co-treated with dorsomorphin co-treated with 4-(5-benzo(1,3)dioxol-5-yl-4-pyridin-2-yl-1H-imidazol-2-yl)benzamide] results in increased expression of TNN mRNA (PMID 27188386)
- [NOG protein co-treated with belinostat co-treated with dorsomorphin co-treated with 4-(5-benzo(1,3)dioxol-5-yl-4-pyridin-2-yl-1H-imidazol-2-yl)benzamide] results in increased expression of TPD52L1 mRNA (PMID 27188386)
- [NOG protein co-treated with belinostat co-treated with dorsomorphin co-treated with 4-(5-benzo(1,3)dioxol-5-yl-4-pyridin-2-yl-1H-imidazol-2-yl)benzamide] results in increased expression of TRNP1 mRNA (PMID 27188386)
- [NOG protein co-treated with belinostat co-treated with dorsomorphin co-treated with 4-(5-benzo(1,3)dioxol-5-yl-4-pyridin-2-yl-1H-imidazol-2-yl)benzamide] results in increased expression of TTC29 mRNA (PMID 27188386)
- [NOG protein co-treated with belinostat co-treated with dorsomorphin co-treated with 4-(5-benzo(1,3)dioxol-5-yl-4-pyridin-2-yl-1H-imidazol-2-yl)benzamide] results in increased expression of UGT3A1 mRNA (PMID 27188386)
- [NOG protein co-treated with belinostat co-treated with dorsomorphin co-treated with 4-(5-benzo(1,3)dioxol-5-yl-4-pyridin-2-yl-1H-imidazol-2-yl)benzamide] results in increased expression of UGT8 mRNA (PMID 27188386)
- [NOG protein co-treated with belinostat co-treated with dorsomorphin co-treated with 4-(5-benzo(1,3)dioxol-5-yl-4-pyridin-2-yl-1H-imidazol-2-yl)benzamide] results in increased expression of USP28 mRNA (PMID 27188386)
- [NOG protein co-treated with belinostat co-treated with dorsomorphin co-treated with 4-(5-benzo(1,3)dioxol-5-yl-4-pyridin-2-yl-1H-imidazol-2-yl)benzamide] results in increased expression of UTF1 mRNA (PMID 27188386)
- [NOG protein co-treated with belinostat co-treated with dorsomorphin co-treated with 4-(5-benzo(1,3)dioxol-5-yl-4-pyridin-2-yl-1H-imidazol-2-yl)benzamide] results in increased expression of VASH2 mRNA (PMID 27188386)
- [NOG protein co-treated with belinostat co-treated with dorsomorphin co-treated with 4-(5-benzo(1,3)dioxol-5-yl-4-pyridin-2-yl-1H-imidazol-2-yl)benzamide] results in increased expression of VENTX mRNA (PMID 27188386)
- [NOG protein co-treated with belinostat co-treated with dorsomorphin co-treated with 4-(5-benzo(1,3)dioxol-5-yl-4-pyridin-2-yl-1H-imidazol-2-yl)benzamide] results in increased expression of VEPH1 mRNA (PMID 27188386)
- [NOG protein co-treated with belinostat co-treated with dorsomorphin co-treated with 4-(5-benzo(1,3)dioxol-5-yl-4-pyridin-2-yl-1H-imidazol-2-yl)benzamide] results in increased expression of WFDC2 mRNA (PMID 27188386)
- [NOG protein co-treated with belinostat co-treated with dorsomorphin co-treated with 4-(5-benzo(1,3)dioxol-5-yl-4-pyridin-2-yl-1H-imidazol-2-yl)benzamide] results in increased expression of WNT4 mRNA (PMID 27188386)
- [NOG protein co-treated with belinostat co-treated with dorsomorphin co-treated with 4-(5-benzo(1,3)dioxol-5-yl-4-pyridin-2-yl-1H-imidazol-2-yl)benzamide] results in increased expression of ZFP42 mRNA (PMID 27188386)
- [NOG protein co-treated with belinostat co-treated with dorsomorphin co-treated with 4-(5-benzo(1,3)dioxol-5-yl-4-pyridin-2-yl-1H-imidazol-2-yl)benzamide] results in increased expression of ZIC3 mRNA (PMID 27188386)
- [NOG protein co-treated with entinostat co-treated with dorsomorphin co-treated with 4-(5-benzo(1,3)dioxol-5-yl-4-pyridin-2-yl-1H-imidazol-2-yl)benzamide] affects the expression of SNRPN mRNA (PMID 27188386)
- [NOG protein co-treated with entinostat co-treated with dorsomorphin co-treated with 4-(5-benzo(1,3)dioxol-5-yl-4-pyridin-2-yl-1H-imidazol-2-yl)benzamide] results in decreased expression of NOVA1 mRNA (PMID 27188386)
- [NOG protein co-treated with entinostat co-treated with dorsomorphin co-treated with 4-(5-benzo(1,3)dioxol-5-yl-4-pyridin-2-yl-1H-imidazol-2-yl)benzamide] results in decreased expression of NPAS4 mRNA (PMID 27188386)
- [NOG protein co-treated with entinostat co-treated with dorsomorphin co-treated with 4-(5-benzo(1,3)dioxol-5-yl-4-pyridin-2-yl-1H-imidazol-2-yl)benzamide] results in decreased expression of NPY2R mRNA (PMID 27188386)
- [NOG protein co-treated with entinostat co-treated with dorsomorphin co-treated with 4-(5-benzo(1,3)dioxol-5-yl-4-pyridin-2-yl-1H-imidazol-2-yl)benzamide] results in decreased expression of NR2C1 mRNA (PMID 27188386)
- [NOG protein co-treated with entinostat co-treated with dorsomorphin co-treated with 4-(5-benzo(1,3)dioxol-5-yl-4-pyridin-2-yl-1H-imidazol-2-yl)benzamide] results in decreased expression of NR2F1-AS1 mRNA (PMID 27188386)
- [NOG protein co-treated with entinostat co-treated with dorsomorphin co-treated with 4-(5-benzo(1,3)dioxol-5-yl-4-pyridin-2-yl-1H-imidazol-2-yl)benzamide] results in decreased expression of NR2F1 mRNA (PMID 27188386)
- [NOG protein co-treated with entinostat co-treated with dorsomorphin co-treated with 4-(5-benzo(1,3)dioxol-5-yl-4-pyridin-2-yl-1H-imidazol-2-yl)benzamide] results in decreased expression of NR2F2 mRNA (PMID 27188386)
- [NOG protein co-treated with entinostat co-treated with dorsomorphin co-treated with 4-(5-benzo(1,3)dioxol-5-yl-4-pyridin-2-yl-1H-imidazol-2-yl)benzamide] results in decreased expression of NRCAM mRNA (PMID 27188386)
- [NOG protein co-treated with entinostat co-treated with dorsomorphin co-treated with 4-(5-benzo(1,3)dioxol-5-yl-4-pyridin-2-yl-1H-imidazol-2-yl)benzamide] results in decreased expression of NRG1 mRNA (PMID 27188386)
- [NOG protein co-treated with entinostat co-treated with dorsomorphin co-treated with 4-(5-benzo(1,3)dioxol-5-yl-4-pyridin-2-yl-1H-imidazol-2-yl)benzamide] results in decreased expression of NSD2 mRNA (PMID 27188386)
- [NOG protein co-treated with entinostat co-treated with dorsomorphin co-treated with 4-(5-benzo(1,3)dioxol-5-yl-4-pyridin-2-yl-1H-imidazol-2-yl)benzamide] results in decreased expression of NTN4 mRNA (PMID 27188386)
- [NOG protein co-treated with entinostat co-treated with dorsomorphin co-treated with 4-(5-benzo(1,3)dioxol-5-yl-4-pyridin-2-yl-1H-imidazol-2-yl)benzamide] results in decreased expression of NUCB2 mRNA (PMID 27188386)
- [NOG protein co-treated with entinostat co-treated with dorsomorphin co-treated with 4-(5-benzo(1,3)dioxol-5-yl-4-pyridin-2-yl-1H-imidazol-2-yl)benzamide] results in decreased expression of OGFOD1 mRNA (PMID 27188386)
- [NOG protein co-treated with entinostat co-treated with dorsomorphin co-treated with 4-(5-benzo(1,3)dioxol-5-yl-4-pyridin-2-yl-1H-imidazol-2-yl)benzamide] results in decreased expression of OGG1 mRNA (PMID 27188386)
- [NOG protein co-treated with entinostat co-treated with dorsomorphin co-treated with 4-(5-benzo(1,3)dioxol-5-yl-4-pyridin-2-yl-1H-imidazol-2-yl)benzamide] results in decreased expression of OPN3 mRNA (PMID 27188386)
- [NOG protein co-treated with entinostat co-treated with dorsomorphin co-treated with 4-(5-benzo(1,3)dioxol-5-yl-4-pyridin-2-yl-1H-imidazol-2-yl)benzamide] results in decreased expression of OTUD7B mRNA (PMID 27188386)
- [NOG protein co-treated with entinostat co-treated with dorsomorphin co-treated with 4-(5-benzo(1,3)dioxol-5-yl-4-pyridin-2-yl-1H-imidazol-2-yl)benzamide] results in decreased expression of PABPN1 mRNA (PMID 27188386)
- [NOG protein co-treated with entinostat co-treated with dorsomorphin co-treated with 4-(5-benzo(1,3)dioxol-5-yl-4-pyridin-2-yl-1H-imidazol-2-yl)benzamide] results in decreased expression of PALLD mRNA (PMID 27188386)
- [NOG protein co-treated with entinostat co-treated with dorsomorphin co-treated with 4-(5-benzo(1,3)dioxol-5-yl-4-pyridin-2-yl-1H-imidazol-2-yl)benzamide] results in decreased expression of PAMR1 mRNA (PMID 27188386)
- [NOG protein co-treated with entinostat co-treated with dorsomorphin co-treated with 4-(5-benzo(1,3)dioxol-5-yl-4-pyridin-2-yl-1H-imidazol-2-yl)benzamide] results in decreased expression of PARP8 mRNA (PMID 27188386)
- [NOG protein co-treated with entinostat co-treated with dorsomorphin co-treated with 4-(5-benzo(1,3)dioxol-5-yl-4-pyridin-2-yl-1H-imidazol-2-yl)benzamide] results in decreased expression of PARVA mRNA (PMID 27188386)
- [NOG protein co-treated with entinostat co-treated with dorsomorphin co-treated with 4-(5-benzo(1,3)dioxol-5-yl-4-pyridin-2-yl-1H-imidazol-2-yl)benzamide] results in decreased expression of PAX6 mRNA (PMID 27188386)
- [NOG protein co-treated with entinostat co-treated with dorsomorphin co-treated with 4-(5-benzo(1,3)dioxol-5-yl-4-pyridin-2-yl-1H-imidazol-2-yl)benzamide] results in decreased expression of PCDHA2 mRNA (PMID 27188386)
- [NOG protein co-treated with entinostat co-treated with dorsomorphin co-treated with 4-(5-benzo(1,3)dioxol-5-yl-4-pyridin-2-yl-1H-imidazol-2-yl)benzamide] results in decreased expression of PCDHB10 mRNA (PMID 27188386)
- [NOG protein co-treated with entinostat co-treated with dorsomorphin co-treated with 4-(5-benzo(1,3)dioxol-5-yl-4-pyridin-2-yl-1H-imidazol-2-yl)benzamide] results in decreased expression of PCDHB14 mRNA (PMID 27188386)
- [NOG protein co-treated with entinostat co-treated with dorsomorphin co-treated with 4-(5-benzo(1,3)dioxol-5-yl-4-pyridin-2-yl-1H-imidazol-2-yl)benzamide] results in decreased expression of PCDHB6 mRNA (PMID 27188386)
- [NOG protein co-treated with entinostat co-treated with dorsomorphin co-treated with 4-(5-benzo(1,3)dioxol-5-yl-4-pyridin-2-yl-1H-imidazol-2-yl)benzamide] results in decreased expression of PCDHB7 mRNA (PMID 27188386)
- [NOG protein co-treated with entinostat co-treated with dorsomorphin co-treated with 4-(5-benzo(1,3)dioxol-5-yl-4-pyridin-2-yl-1H-imidazol-2-yl)benzamide] results in decreased expression of PCM1 mRNA (PMID 27188386)
- [NOG protein co-treated with entinostat co-treated with dorsomorphin co-treated with 4-(5-benzo(1,3)dioxol-5-yl-4-pyridin-2-yl-1H-imidazol-2-yl)benzamide] results in decreased expression of PCMTD1 mRNA (PMID 27188386)
- [NOG protein co-treated with entinostat co-treated with dorsomorphin co-treated with 4-(5-benzo(1,3)dioxol-5-yl-4-pyridin-2-yl-1H-imidazol-2-yl)benzamide] results in decreased expression of PCSK5 mRNA (PMID 27188386)
- [NOG protein co-treated with entinostat co-treated with dorsomorphin co-treated with 4-(5-benzo(1,3)dioxol-5-yl-4-pyridin-2-yl-1H-imidazol-2-yl)benzamide] results in decreased expression of PDCD4 mRNA (PMID 27188386)
- [NOG protein co-treated with entinostat co-treated with dorsomorphin co-treated with 4-(5-benzo(1,3)dioxol-5-yl-4-pyridin-2-yl-1H-imidazol-2-yl)benzamide] results in decreased expression of PDE10A mRNA (PMID 27188386)
- [NOG protein co-treated with entinostat co-treated with dorsomorphin co-treated with 4-(5-benzo(1,3)dioxol-5-yl-4-pyridin-2-yl-1H-imidazol-2-yl)benzamide] results in decreased expression of PDE3B mRNA (PMID 27188386)
- [NOG protein co-treated with entinostat co-treated with dorsomorphin co-treated with 4-(5-benzo(1,3)dioxol-5-yl-4-pyridin-2-yl-1H-imidazol-2-yl)benzamide] results in decreased expression of PDE4B mRNA (PMID 27188386)
- [NOG protein co-treated with entinostat co-treated with dorsomorphin co-treated with 4-(5-benzo(1,3)dioxol-5-yl-4-pyridin-2-yl-1H-imidazol-2-yl)benzamide] results in decreased expression of PDLIM7 mRNA (PMID 27188386)
- [NOG protein co-treated with entinostat co-treated with dorsomorphin co-treated with 4-(5-benzo(1,3)dioxol-5-yl-4-pyridin-2-yl-1H-imidazol-2-yl)benzamide] results in decreased expression of PEX13 mRNA (PMID 27188386)
- [NOG protein co-treated with entinostat co-treated with dorsomorphin co-treated with 4-(5-benzo(1,3)dioxol-5-yl-4-pyridin-2-yl-1H-imidazol-2-yl)benzamide] results in decreased expression of PGAP1 mRNA (PMID 27188386)
- [NOG protein co-treated with entinostat co-treated with dorsomorphin co-treated with 4-(5-benzo(1,3)dioxol-5-yl-4-pyridin-2-yl-1H-imidazol-2-yl)benzamide] results in decreased expression of PHC2 mRNA (PMID 27188386)
- [NOG protein co-treated with entinostat co-treated with dorsomorphin co-treated with 4-(5-benzo(1,3)dioxol-5-yl-4-pyridin-2-yl-1H-imidazol-2-yl)benzamide] results in decreased expression of PHF20L1 mRNA (PMID 27188386)
- [NOG protein co-treated with entinostat co-treated with dorsomorphin co-treated with 4-(5-benzo(1,3)dioxol-5-yl-4-pyridin-2-yl-1H-imidazol-2-yl)benzamide] results in decreased expression of PHTF2 mRNA (PMID 27188386)
- [NOG protein co-treated with entinostat co-treated with dorsomorphin co-treated with 4-(5-benzo(1,3)dioxol-5-yl-4-pyridin-2-yl-1H-imidazol-2-yl)benzamide] results in decreased expression of PIK3CA mRNA (PMID 27188386)
- [NOG protein co-treated with entinostat co-treated with dorsomorphin co-treated with 4-(5-benzo(1,3)dioxol-5-yl-4-pyridin-2-yl-1H-imidazol-2-yl)benzamide] results in decreased expression of PIK3R1 mRNA (PMID 27188386)
- [NOG protein co-treated with entinostat co-treated with dorsomorphin co-treated with 4-(5-benzo(1,3)dioxol-5-yl-4-pyridin-2-yl-1H-imidazol-2-yl)benzamide] results in decreased expression of PIK3R3 mRNA (PMID 27188386)
- [NOG protein co-treated with entinostat co-treated with dorsomorphin co-treated with 4-(5-benzo(1,3)dioxol-5-yl-4-pyridin-2-yl-1H-imidazol-2-yl)benzamide] results in decreased expression of PKP4 mRNA (PMID 27188386)
- [NOG protein co-treated with entinostat co-treated with dorsomorphin co-treated with 4-(5-benzo(1,3)dioxol-5-yl-4-pyridin-2-yl-1H-imidazol-2-yl)benzamide] results in decreased expression of PLCH1 mRNA (PMID 27188386)
- [NOG protein co-treated with entinostat co-treated with dorsomorphin co-treated with 4-(5-benzo(1,3)dioxol-5-yl-4-pyridin-2-yl-1H-imidazol-2-yl)benzamide] results in decreased expression of PLD5 mRNA (PMID 27188386)
- [NOG protein co-treated with entinostat co-treated with dorsomorphin co-treated with 4-(5-benzo(1,3)dioxol-5-yl-4-pyridin-2-yl-1H-imidazol-2-yl)benzamide] results in decreased expression of PLEKHA3 mRNA (PMID 27188386)
- [NOG protein co-treated with entinostat co-treated with dorsomorphin co-treated with 4-(5-benzo(1,3)dioxol-5-yl-4-pyridin-2-yl-1H-imidazol-2-yl)benzamide] results in decreased expression of PLEKHG1 mRNA (PMID 27188386)
- [NOG protein co-treated with entinostat co-treated with dorsomorphin co-treated with 4-(5-benzo(1,3)dioxol-5-yl-4-pyridin-2-yl-1H-imidazol-2-yl)benzamide] results in decreased expression of PLEKHM3 mRNA (PMID 27188386)
- [NOG protein co-treated with entinostat co-treated with dorsomorphin co-treated with 4-(5-benzo(1,3)dioxol-5-yl-4-pyridin-2-yl-1H-imidazol-2-yl)benzamide] results in decreased expression of PLPP4 mRNA (PMID 27188386)
- [NOG protein co-treated with entinostat co-treated with dorsomorphin co-treated with 4-(5-benzo(1,3)dioxol-5-yl-4-pyridin-2-yl-1H-imidazol-2-yl)benzamide] results in decreased expression of PLXNC1 mRNA (PMID 27188386)
- [NOG protein co-treated with entinostat co-treated with dorsomorphin co-treated with 4-(5-benzo(1,3)dioxol-5-yl-4-pyridin-2-yl-1H-imidazol-2-yl)benzamide] results in decreased expression of POU3F1 mRNA (PMID 27188386)
- [NOG protein co-treated with entinostat co-treated with dorsomorphin co-treated with 4-(5-benzo(1,3)dioxol-5-yl-4-pyridin-2-yl-1H-imidazol-2-yl)benzamide] results in decreased expression of PPM1A mRNA (PMID 27188386)
- [NOG protein co-treated with entinostat co-treated with dorsomorphin co-treated with 4-(5-benzo(1,3)dioxol-5-yl-4-pyridin-2-yl-1H-imidazol-2-yl)benzamide] results in decreased expression of PPOX mRNA (PMID 27188386)
- [NOG protein co-treated with entinostat co-treated with dorsomorphin co-treated with 4-(5-benzo(1,3)dioxol-5-yl-4-pyridin-2-yl-1H-imidazol-2-yl)benzamide] results in decreased expression of PPP1R3E mRNA (PMID 27188386)
- [NOG protein co-treated with entinostat co-treated with dorsomorphin co-treated with 4-(5-benzo(1,3)dioxol-5-yl-4-pyridin-2-yl-1H-imidazol-2-yl)benzamide] results in decreased expression of PPP1R9A mRNA (PMID 27188386)
- [NOG protein co-treated with entinostat co-treated with dorsomorphin co-treated with 4-(5-benzo(1,3)dioxol-5-yl-4-pyridin-2-yl-1H-imidazol-2-yl)benzamide] results in decreased expression of PPP2R2D mRNA (PMID 27188386)
- [NOG protein co-treated with entinostat co-treated with dorsomorphin co-treated with 4-(5-benzo(1,3)dioxol-5-yl-4-pyridin-2-yl-1H-imidazol-2-yl)benzamide] results in decreased expression of PPP3CA mRNA (PMID 27188386)
- [NOG protein co-treated with entinostat co-treated with dorsomorphin co-treated with 4-(5-benzo(1,3)dioxol-5-yl-4-pyridin-2-yl-1H-imidazol-2-yl)benzamide] results in decreased expression of PRDM16 mRNA (PMID 27188386)
- [NOG protein co-treated with entinostat co-treated with dorsomorphin co-treated with 4-(5-benzo(1,3)dioxol-5-yl-4-pyridin-2-yl-1H-imidazol-2-yl)benzamide] results in decreased expression of PRICKLE1 mRNA (PMID 27188386)
- [NOG protein co-treated with entinostat co-treated with dorsomorphin co-treated with 4-(5-benzo(1,3)dioxol-5-yl-4-pyridin-2-yl-1H-imidazol-2-yl)benzamide] results in decreased expression of PRKD1 mRNA (PMID 27188386)
- [NOG protein co-treated with entinostat co-treated with dorsomorphin co-treated with 4-(5-benzo(1,3)dioxol-5-yl-4-pyridin-2-yl-1H-imidazol-2-yl)benzamide] results in decreased expression of PRMT2 mRNA (PMID 27188386)
- [NOG protein co-treated with entinostat co-treated with dorsomorphin co-treated with 4-(5-benzo(1,3)dioxol-5-yl-4-pyridin-2-yl-1H-imidazol-2-yl)benzamide] results in decreased expression of PROS1 mRNA (PMID 27188386)
- [NOG protein co-treated with entinostat co-treated with dorsomorphin co-treated with 4-(5-benzo(1,3)dioxol-5-yl-4-pyridin-2-yl-1H-imidazol-2-yl)benzamide] results in decreased expression of PRSS23 mRNA (PMID 27188386)
- [NOG protein co-treated with entinostat co-treated with dorsomorphin co-treated with 4-(5-benzo(1,3)dioxol-5-yl-4-pyridin-2-yl-1H-imidazol-2-yl)benzamide] results in decreased expression of PRUNE2 mRNA (PMID 27188386)
- [NOG protein co-treated with entinostat co-treated with dorsomorphin co-treated with 4-(5-benzo(1,3)dioxol-5-yl-4-pyridin-2-yl-1H-imidazol-2-yl)benzamide] results in decreased expression of PTCH1 mRNA (PMID 27188386)
- [NOG protein co-treated with entinostat co-treated with dorsomorphin co-treated with 4-(5-benzo(1,3)dioxol-5-yl-4-pyridin-2-yl-1H-imidazol-2-yl)benzamide] results in decreased expression of PTGIS mRNA (PMID 27188386)
- [NOG protein co-treated with entinostat co-treated with dorsomorphin co-treated with 4-(5-benzo(1,3)dioxol-5-yl-4-pyridin-2-yl-1H-imidazol-2-yl)benzamide] results in decreased expression of PTGR3 mRNA (PMID 27188386)
- [NOG protein co-treated with entinostat co-treated with dorsomorphin co-treated with 4-(5-benzo(1,3)dioxol-5-yl-4-pyridin-2-yl-1H-imidazol-2-yl)benzamide] results in decreased expression of PTPN21 mRNA (PMID 27188386)
- [NOG protein co-treated with entinostat co-treated with dorsomorphin co-treated with 4-(5-benzo(1,3)dioxol-5-yl-4-pyridin-2-yl-1H-imidazol-2-yl)benzamide] results in decreased expression of PTPN5 mRNA (PMID 27188386)
- [NOG protein co-treated with entinostat co-treated with dorsomorphin co-treated with 4-(5-benzo(1,3)dioxol-5-yl-4-pyridin-2-yl-1H-imidazol-2-yl)benzamide] results in decreased expression of PTPRO mRNA (PMID 27188386)
- [NOG protein co-treated with entinostat co-treated with dorsomorphin co-treated with 4-(5-benzo(1,3)dioxol-5-yl-4-pyridin-2-yl-1H-imidazol-2-yl)benzamide] results in decreased expression of PTX3 mRNA (PMID 27188386)
- [NOG protein co-treated with entinostat co-treated with dorsomorphin co-treated with 4-(5-benzo(1,3)dioxol-5-yl-4-pyridin-2-yl-1H-imidazol-2-yl)benzamide] results in decreased expression of PURG mRNA (PMID 27188386)
- [NOG protein co-treated with entinostat co-treated with dorsomorphin co-treated with 4-(5-benzo(1,3)dioxol-5-yl-4-pyridin-2-yl-1H-imidazol-2-yl)benzamide] results in decreased expression of RAB18 mRNA (PMID 27188386)
- [NOG protein co-treated with entinostat co-treated with dorsomorphin co-treated with 4-(5-benzo(1,3)dioxol-5-yl-4-pyridin-2-yl-1H-imidazol-2-yl)benzamide] results in decreased expression of RAB27A mRNA (PMID 27188386)
- [NOG protein co-treated with entinostat co-treated with dorsomorphin co-treated with 4-(5-benzo(1,3)dioxol-5-yl-4-pyridin-2-yl-1H-imidazol-2-yl)benzamide] results in decreased expression of RAB33A mRNA (PMID 27188386)
- [NOG protein co-treated with entinostat co-treated with dorsomorphin co-treated with 4-(5-benzo(1,3)dioxol-5-yl-4-pyridin-2-yl-1H-imidazol-2-yl)benzamide] results in decreased expression of RAP1GDS1 mRNA (PMID 27188386)
- [NOG protein co-treated with entinostat co-treated with dorsomorphin co-treated with 4-(5-benzo(1,3)dioxol-5-yl-4-pyridin-2-yl-1H-imidazol-2-yl)benzamide] results in decreased expression of RASA2 mRNA (PMID 27188386)
- [NOG protein co-treated with entinostat co-treated with dorsomorphin co-treated with 4-(5-benzo(1,3)dioxol-5-yl-4-pyridin-2-yl-1H-imidazol-2-yl)benzamide] results in decreased expression of RAX mRNA (PMID 27188386)
- [NOG protein co-treated with entinostat co-treated with dorsomorphin co-treated with 4-(5-benzo(1,3)dioxol-5-yl-4-pyridin-2-yl-1H-imidazol-2-yl)benzamide] results in decreased expression of RBM24 mRNA (PMID 27188386)
- [NOG protein co-treated with entinostat co-treated with dorsomorphin co-treated with 4-(5-benzo(1,3)dioxol-5-yl-4-pyridin-2-yl-1H-imidazol-2-yl)benzamide] results in decreased expression of RBMS1 mRNA (PMID 27188386)
- [NOG protein co-treated with entinostat co-treated with dorsomorphin co-treated with 4-(5-benzo(1,3)dioxol-5-yl-4-pyridin-2-yl-1H-imidazol-2-yl)benzamide] results in decreased expression of REC8 mRNA (PMID 27188386)
- [NOG protein co-treated with entinostat co-treated with dorsomorphin co-treated with 4-(5-benzo(1,3)dioxol-5-yl-4-pyridin-2-yl-1H-imidazol-2-yl)benzamide] results in decreased expression of RFX3 mRNA (PMID 27188386)
- [NOG protein co-treated with entinostat co-treated with dorsomorphin co-treated with 4-(5-benzo(1,3)dioxol-5-yl-4-pyridin-2-yl-1H-imidazol-2-yl)benzamide] results in decreased expression of RGS20 mRNA (PMID 27188386)
- [NOG protein co-treated with entinostat co-treated with dorsomorphin co-treated with 4-(5-benzo(1,3)dioxol-5-yl-4-pyridin-2-yl-1H-imidazol-2-yl)benzamide] results in decreased expression of RIN2 mRNA (PMID 27188386)
- [NOG protein co-treated with entinostat co-treated with dorsomorphin co-treated with 4-(5-benzo(1,3)dioxol-5-yl-4-pyridin-2-yl-1H-imidazol-2-yl)benzamide] results in decreased expression of ROBO1 mRNA (PMID 27188386)
- [NOG protein co-treated with entinostat co-treated with dorsomorphin co-treated with 4-(5-benzo(1,3)dioxol-5-yl-4-pyridin-2-yl-1H-imidazol-2-yl)benzamide] results in decreased expression of ROBO2 mRNA (PMID 27188386)
- [NOG protein co-treated with entinostat co-treated with dorsomorphin co-treated with 4-(5-benzo(1,3)dioxol-5-yl-4-pyridin-2-yl-1H-imidazol-2-yl)benzamide] results in decreased expression of RPH3AL mRNA (PMID 27188386)
- [NOG protein co-treated with entinostat co-treated with dorsomorphin co-treated with 4-(5-benzo(1,3)dioxol-5-yl-4-pyridin-2-yl-1H-imidazol-2-yl)benzamide] results in decreased expression of RPL31 mRNA (PMID 27188386)
- [NOG protein co-treated with entinostat co-treated with dorsomorphin co-treated with 4-(5-benzo(1,3)dioxol-5-yl-4-pyridin-2-yl-1H-imidazol-2-yl)benzamide] results in decreased expression of RPL37 mRNA (PMID 27188386)
- [NOG protein co-treated with entinostat co-treated with dorsomorphin co-treated with 4-(5-benzo(1,3)dioxol-5-yl-4-pyridin-2-yl-1H-imidazol-2-yl)benzamide] results in decreased expression of RPS15A mRNA (PMID 27188386)
- [NOG protein co-treated with entinostat co-treated with dorsomorphin co-treated with 4-(5-benzo(1,3)dioxol-5-yl-4-pyridin-2-yl-1H-imidazol-2-yl)benzamide] results in decreased expression of RSPH1 mRNA (PMID 27188386)
- [NOG protein co-treated with entinostat co-treated with dorsomorphin co-treated with 4-(5-benzo(1,3)dioxol-5-yl-4-pyridin-2-yl-1H-imidazol-2-yl)benzamide] results in decreased expression of RSPO2 mRNA (PMID 27188386)
- [NOG protein co-treated with entinostat co-treated with dorsomorphin co-treated with 4-(5-benzo(1,3)dioxol-5-yl-4-pyridin-2-yl-1H-imidazol-2-yl)benzamide] results in decreased expression of RTN1 mRNA (PMID 27188386)
- [NOG protein co-treated with entinostat co-treated with dorsomorphin co-treated with 4-(5-benzo(1,3)dioxol-5-yl-4-pyridin-2-yl-1H-imidazol-2-yl)benzamide] results in decreased expression of RUBCN mRNA (PMID 27188386)
- [NOG protein co-treated with entinostat co-treated with dorsomorphin co-treated with 4-(5-benzo(1,3)dioxol-5-yl-4-pyridin-2-yl-1H-imidazol-2-yl)benzamide] results in decreased expression of RYR3 mRNA (PMID 27188386)
- [NOG protein co-treated with entinostat co-treated with dorsomorphin co-treated with 4-(5-benzo(1,3)dioxol-5-yl-4-pyridin-2-yl-1H-imidazol-2-yl)benzamide] results in decreased expression of S1PR3 mRNA (PMID 27188386)
- [NOG protein co-treated with entinostat co-treated with dorsomorphin co-treated with 4-(5-benzo(1,3)dioxol-5-yl-4-pyridin-2-yl-1H-imidazol-2-yl)benzamide] results in decreased expression of SALL3 mRNA (PMID 27188386)
- [NOG protein co-treated with entinostat co-treated with dorsomorphin co-treated with 4-(5-benzo(1,3)dioxol-5-yl-4-pyridin-2-yl-1H-imidazol-2-yl)benzamide] results in decreased expression of SATB1 mRNA (PMID 27188386)
- [NOG protein co-treated with entinostat co-treated with dorsomorphin co-treated with 4-(5-benzo(1,3)dioxol-5-yl-4-pyridin-2-yl-1H-imidazol-2-yl)benzamide] results in decreased expression of SCAPER mRNA (PMID 27188386)
- [NOG protein co-treated with entinostat co-treated with dorsomorphin co-treated with 4-(5-benzo(1,3)dioxol-5-yl-4-pyridin-2-yl-1H-imidazol-2-yl)benzamide] results in decreased expression of SCUBE2 mRNA (PMID 27188386)
- [NOG protein co-treated with entinostat co-treated with dorsomorphin co-treated with 4-(5-benzo(1,3)dioxol-5-yl-4-pyridin-2-yl-1H-imidazol-2-yl)benzamide] results in decreased expression of SCUBE3 mRNA (PMID 27188386)
- [NOG protein co-treated with entinostat co-treated with dorsomorphin co-treated with 4-(5-benzo(1,3)dioxol-5-yl-4-pyridin-2-yl-1H-imidazol-2-yl)benzamide] results in decreased expression of SDC2 mRNA (PMID 27188386)
- [NOG protein co-treated with entinostat co-treated with dorsomorphin co-treated with 4-(5-benzo(1,3)dioxol-5-yl-4-pyridin-2-yl-1H-imidazol-2-yl)benzamide] results in decreased expression of SEC24B-AS1 mRNA (PMID 27188386)
- [NOG protein co-treated with entinostat co-treated with dorsomorphin co-treated with 4-(5-benzo(1,3)dioxol-5-yl-4-pyridin-2-yl-1H-imidazol-2-yl)benzamide] results in decreased expression of SEMA5A mRNA (PMID 27188386)
- [NOG protein co-treated with entinostat co-treated with dorsomorphin co-treated with 4-(5-benzo(1,3)dioxol-5-yl-4-pyridin-2-yl-1H-imidazol-2-yl)benzamide] results in decreased expression of SENP7 mRNA (PMID 27188386)
- [NOG protein co-treated with entinostat co-treated with dorsomorphin co-treated with 4-(5-benzo(1,3)dioxol-5-yl-4-pyridin-2-yl-1H-imidazol-2-yl)benzamide] results in decreased expression of SEPSECS mRNA (PMID 27188386)
- [NOG protein co-treated with entinostat co-treated with dorsomorphin co-treated with 4-(5-benzo(1,3)dioxol-5-yl-4-pyridin-2-yl-1H-imidazol-2-yl)benzamide] results in decreased expression of SERP2 mRNA (PMID 27188386)
- [NOG protein co-treated with entinostat co-treated with dorsomorphin co-treated with 4-(5-benzo(1,3)dioxol-5-yl-4-pyridin-2-yl-1H-imidazol-2-yl)benzamide] results in decreased expression of SERTAD4 mRNA (PMID 27188386)
- [NOG protein co-treated with entinostat co-treated with dorsomorphin co-treated with 4-(5-benzo(1,3)dioxol-5-yl-4-pyridin-2-yl-1H-imidazol-2-yl)benzamide] results in decreased expression of SESTD1 mRNA (PMID 27188386)
- [NOG protein co-treated with entinostat co-treated with dorsomorphin co-treated with 4-(5-benzo(1,3)dioxol-5-yl-4-pyridin-2-yl-1H-imidazol-2-yl)benzamide] results in decreased expression of SFRP2 mRNA (PMID 27188386)
- [NOG protein co-treated with entinostat co-treated with dorsomorphin co-treated with 4-(5-benzo(1,3)dioxol-5-yl-4-pyridin-2-yl-1H-imidazol-2-yl)benzamide] results in decreased expression of SH3RF1 mRNA (PMID 27188386)
- [NOG protein co-treated with entinostat co-treated with dorsomorphin co-treated with 4-(5-benzo(1,3)dioxol-5-yl-4-pyridin-2-yl-1H-imidazol-2-yl)benzamide] results in decreased expression of SHISAL1 mRNA (PMID 27188386)
- [NOG protein co-treated with entinostat co-treated with dorsomorphin co-treated with 4-(5-benzo(1,3)dioxol-5-yl-4-pyridin-2-yl-1H-imidazol-2-yl)benzamide] results in decreased expression of SIPA1L1 mRNA (PMID 27188386)
- [NOG protein co-treated with entinostat co-treated with dorsomorphin co-treated with 4-(5-benzo(1,3)dioxol-5-yl-4-pyridin-2-yl-1H-imidazol-2-yl)benzamide] results in decreased expression of SIX3 mRNA (PMID 27188386)
- [NOG protein co-treated with entinostat co-treated with dorsomorphin co-treated with 4-(5-benzo(1,3)dioxol-5-yl-4-pyridin-2-yl-1H-imidazol-2-yl)benzamide] results in decreased expression of SIX6 mRNA (PMID 27188386)
